Reaction: Aspartyl-Histidyl-Proline (MNXM744652) [side 1] = Aspartyl-Histidyl-Proline (MNXM744652) [side 2]
Mass and charge balanced. Transport between compartments.

The same reaction in each source database:
- BiGG: Aspartyl-Histidyl-Proline [model boundary] = Aspartyl-Histidyl-Proline [extracellular]

Names: Exchange of AspHisPro

Source identifiers: BiGG EX_asphispro_e
MetaNetX MNXR156718
